MNXR161138: Phospholipid: diacylglycerol acyltransferase (20:5(5Z,8Z,11Z,14Z,17Z)/20:5(5Z,8Z,11Z,14Z,17Z)/18:3(6Z,9Z,12Z))

Reaction: 1,2-Diacyl-sn-glycerol(20:5(5Z,8Z,11Z,14Z,17Z)/20:5(5Z,8Z,11Z,14Z,17Z)) + Phosphatidylcholine(20:5(5Z,8Z,11Z,14Z,17Z)/18:3(6Z,9Z,12Z)) = 1-20:5(5Z,8Z,11Z,14Z,17Z)-2-lysophosphatidylcholine + Triacylglycerol (20:5(5Z,8Z,11Z,14Z,17Z)/20:5(5Z,8Z,11Z,14Z,17Z)/18:3(6Z,9Z,12Z))
Not balanced or not checked.

The same reaction in each source database:
- BiGG PLDAGAT_EPA_EPA_GLNA_PC_7_c (Phospholipid: diacylglycerol acyltransferase (20:5(5Z,8Z,11Z,14Z,17Z)/20:5(5Z,8Z,11Z,14Z,17Z)/18:3(6Z,9Z,12Z))): 1-20:5(5Z,8Z,11Z,14Z,17Z)-2-lysophosphatidylcholine + Triacylglycerol (20:5(5Z,8Z,11Z,14Z,17Z)/20:5(5Z,8Z,11Z,14Z,17Z)/18:3(6Z,9Z,12Z)) = 1,2-Diacyl-sn-glycerol(20:5(5Z,8Z,11Z,14Z,17Z)/20:5(5Z,8Z,11Z,14Z,17Z)) + Phosphatidylcholine(20:5(5Z,8Z,11Z,14Z,17Z)/18:3(6Z,9Z,12Z))
